Glucobrassicin (cpd03467) in ModelSEED biochemistry

formula C16H19N2O9S2, charge -1, mass 447.0; SMILES O=S(=O)([O-])O/N=C(/Cc1c[nH]c2ccccc12)S[C@@H]1O[C@H](CO)[C@@H](O)[C@H](O)[C@H]1O; InChIKey DNDNWOWHUWNBCK-PIAXYHQTSA-M

Synonyms: (Z)-glucobrassicin; 3-IMG; 3-indolymethyl glucosinolate; 3-indolymethyl-glucosinolate; Indolylmethyl glucosinolate; Indolylmethyl-glucosinolate; indolylmethyl glucosinolate; indolylmethyl-glucosinolate

KEGG C05837; MetaCyc CPD-1863; ChEBI 187898

Formed in:
- Indole-3-acetaldoxime <=> Glucobrassicin (rxn03401)
- 3-phosphoadenylylsulfate + Indolylmethyl-desulfoglucosinolate <=> Adenosine 3-5-bisphosphate + H+ + Glucobrassicin (rxn11704, EC 2.8.2.-)
- 4-Hydroxyglucobrassicin => Glucobrassicin (rxn23775)
Consumed in:
- H2O + Glucobrassicin <=> D-Glucose + Sulfate + H+ + S + 3-Indoleacetonitrile (rxn02865, EC 3.2.1.147)
- H2O + Glucobrassicin <=> Sulfate + H+ + S + beta-D-Glucose + 3-Indoleacetonitrile (rxn15446, EC 3.2.1.147)
- H2O + Glucobrassicin <=> Sulfate + H+ + S + 3-Indoleacetonitrile + alpha-D-Glucose (rxn15447, EC 3.2.1.147)
- H2O + Glucobrassicin <=> H+ + beta-D-Glucose + indol-3-ylacetothiohydroxamate-O-sulfonate (rxn23706)
- Glucobrassicin => Neoglucobrassicin (rxn23774)
- Glucobrassicin <=> beta-D-Glucose + indol-3-ylacetothiohydroxamate-O-sulfonate (rxn30791)
- O2 + Glucobrassicin + Reduced flavin <=> H2O + H+ + 4-Hydroxyglucobrassicin + Flavin (rxn40669, EC 1.14.13.M51)
- O2 + Glucobrassicin + Reduced flavin <=> H2O + H+ + Flavin + 1-hydroxyglucobrassicin (rxn45715)
- H2O + Glucobrassicin <=> D-Glucose + H+ + indol-3-ylacetothiohydroxamate-O-sulfonate (rxn47532)